Ift70a1 (MGI:MGI:1926052)
Organism: Mus musculus
Type: Gene Ontology causal activity model

Annotated activities:
- Ift70a1 has intraciliary transport particle B binding [direct assay: PMID 19253336]
- Ift70a1 acts causally upstream of or within intraciliary anterograde transport [curator inference: PMID 19253336]
Other statements:
- Ift70a1 (located in centrosome) [direct assay: PMID 19253336]
- Ift70a1 (located in cilium) [direct assay: PMID 19253336]
- Ift70a1 (part of intraciliary transport particle B) [direct assay: PMID 23810713]